MHC II
Organism: Homo sapiens
Source: UniProt keyword, keyword

Members (15):
HLA-DMA, HLA-DMB, HLA-DOA, HLA-DOB, HLA-DPA1, HLA-DPB1, HLA-DQA1, HLA-DQA2, HLA-DQB1, HLA-DQB2, HLA-DRA, HLA-DRB1, HLA-DRB3, HLA-DRB4, HLA-DRB5